MNXR194299: reaction in the MetaNetX namespace

Reaction: an alpha-D-mannosyl-(1<->6)-1D-myo-inositol-1-phospho-N-(2-hydroxy-very-long-chain fatty acyl)-(R)-4-hydroxysphingoid base (MNXM1089574) + a 1,2-diacyl-sn-glycero-3-phospho-(1D-myo-inositol) (MNXM1364165) = a 1,2-diacyl-sn-glycerol (MNXM1108364) + an alpha-D-mannosyl-6-(1D-myo-inositol phospho)-(1<->6)-1D-myo-inositol-1-phospho-N-(2-hydroxy-very-long-chain fatty acyl)-(R)-4-hydroxysphingoid base (MNXM1133242)
Mass and charge balanced.
Compounds:
- an alpha-D-mannosyl-(1<->6)-1D-myo-inositol-1-phospho-N-(2-hydroxy-very-long-chain fatty acyl)-(R)-4-hydroxysphingoid base (MNXM1089574; chebi:155932), C18H31NO18P*2, charge -1, SMILES [*]C(O)C(=O)N[C@@H](COP(=O)([O-])O[C@@H]1[C@H](O)[C@H](O)[C@@H](O)[C@H](O)[C@H]1O[C@H]1O[C@H](CO)[C@@H](O)[C@H](O)[C@@H]1O)[C@H](O)[C@@H]([*])O
- a 1,2-diacyl-sn-glycero-3-phospho-(1D-myo-inositol) (MNXM1364165; chebi:57880), C11H16O13P*2, charge -1, SMILES [*]C(=O)OC[C@H](COP(=O)([O-])O[C@@H]1[C@H](O)[C@H](O)[C@@H](O)[C@H](O)[C@H]1O)OC([*])=O
- a 1,2-diacyl-sn-glycerol (MNXM1108364; chebi:17815), C5H6O5*2, charge 0, SMILES [*]C(=O)OC[C@H](CO)OC([*])=O
- an alpha-D-mannosyl-6-(1D-myo-inositol phospho)-(1<->6)-1D-myo-inositol-1-phospho-N-(2-hydroxy-very-long-chain fatty acyl)-(R)-4-hydroxysphingoid base (MNXM1133242; chebi:155933), C24H41NO26P2*2, charge -2, SMILES [*]C(O)C(=O)N[C@@H](COP(=O)([O-])O[C@@H]1[C@H](O)[C@H](O)[C@@H](O)[C@H](O)[C@H]1O[C@H]1O[C@H](COP(=O)([O-])O[C@@H]2[C@H](O)[C@H](O)[C@@H](O)[C@H](O)[C@H]2O)[C@@H](O)[C@H](O)[C@@H]1O)[C@H](O)[C@@H]([*])O

The same reaction in each source database:
- Rhea 64600: an alpha-D-mannosyl-(1<->6)-1D-myo-inositol-1-phospho-N-(2-hydroxy-very-long-chain fatty acyl)-(R)-4-hydroxysphingoid base + a 1,2-diacyl-sn-glycero-3-phospho-(1D-myo-inositol) = an alpha-D-mannosyl-6-(1D-myo-inositol phospho)-(1<->6)-1D-myo-inositol-1-phospho-N-(2-hydroxy-very-long-chain fatty acyl)-(R)-4-hydroxysphingoid base + a 1,2-diacyl-sn-glycerol
